Transport in Escherichia coli O83:H1 str. NRG 857C
Subsystem of iNRG857_1313, a genome-scale metabolic model of Escherichia coli O83:H1 str. NRG 857C. It holds 15 reactions and 14 genes.

- Tricarballylate [extracellular space] → Tricarballylate [periplasm]. Tricarballylate transport into periplasm, no gene assigned.
- L-Leucine [periplasm] + Sodium [periplasm] ⇌ L-Leucine [cytosol] + Sodium [cytosol]. L-leucine transport in via sodium symport, encoded by NRG857_01880.
- H+ [periplasm] + Octadecenoate (n-C18:1) [periplasm] → H+ [cytosol] + Octadecenoate (n-C18:1) [cytosol]. Octadecenoate transport via proton symport, encoded by NRG857_11870.
- Glycine betaine [periplasm] + H+ [periplasm] ⇌ Glycine betaine [cytosol] + H+ [cytosol]. Glycine betaine transport via proton symport (periplasm), encoded by NRG857_20620.
- H+ [periplasm] + Hexadecanoate (n-C16:0) [periplasm] → H+ [cytosol] + Hexadecanoate (n-C16:0) [cytosol]. Hexadecanoate transport via proton symport, encoded by NRG857_11865.
- 1-deoxy-D-xylulose [extracellular space] ⇌ 1-deoxy-D-xylulose [periplasm]. 1-deoxy-d-xyluose transport, encoded by NRG857_01310 or NRG857_06915 or NRG857_11240.
- Chitobiose [periplasm] + Phosphoenolpyruvate [cytosol] → Chitobiose-6-phosphate [cytosol] + Pyruvate [cytosol]. Chitobiose transport via PTS, encoded by NRG857_08695 and NRG857_08705 and NRG857_08700 and NRG857_12110 and NRG857_12115. Closed in the default model.
- H+ [extracellular space] + Myo-Inositol [extracellular space] ⇌ H+ [cytosol] + Myo-Inositol [cytosol]. Inositol transport in via proton symport, no gene assigned.
- 4-Hydroxy-L-threonine [extracellular space] ⇌ 4-Hydroxy-L-threonine [periplasm]. 4-hydroxy-L-threonine transport, encoded by NRG857_01310 or NRG857_06915 or NRG857_11240.
- N Ribosylnicotinamide [periplasm] → N Ribosylnicotinamide [cytosol]. Nicotinamide riboside transport, encoded by NRG857_03320.
- H+ [periplasm] + Octadecanoate (n-C18:0) [periplasm] → H+ [cytosol] + Octadecanoate (n-C18:0) [cytosol]. Octadecanoate transport via proton symport, encoded by NRG857_11870.
- L-gulonate [extracellular space] ⇌ L-gulonate [periplasm]. L-gulonate transport, encoded by NRG857_01310 or NRG857_06915 or NRG857_11240.
- H+ [periplasm] + Tetradecanoate (n-C14:0) [periplasm] → H+ [cytosol] + Tetradecanoate (n-C14:0) [cytosol]. Tetradecanoate transport via proton symport, encoded by NRG857_11875.
- Dodecanoate (n-C12:0) [periplasm] + H+ [periplasm] → Dodecanoate (n-C12:0) [cytosol] + H+ [cytosol]. Dodecanoate transport via proton symport, encoded by NRG857_11875.
- H+ [periplasm] + Myo-Inositol [periplasm] → H+ [cytosol] + Myo-Inositol [cytosol]. Myo-inositol transport, no gene assigned.